Pathway figure: One experimental result of identified pathways from ovarian expression data
Paper: An integrative approach to identifying cancer chemoresistance-associated pathways. Shih-Yi Chao, et al. BMC Med Genomics. 2011;4:23-23. PMC3070611, F3
Possible Homo sapiens genes, matched automatically to the figure's text: CEBPD, GRB2, GAB1
Possible Mus musculus genes, matched automatically to the figure's text: Cebpd, Grb2, Gab1

Caption: One experimental result of identified pathways from ovarian expression data. This diagram shows one of identified signature pathways. Genes represented by red squares indicate the connected nodes; that is, these genes connect pathways. Connected nodes are key factors for joining two or more metabolic pathways or passing down signals. The blue square indicates the PI3K/AKT pathway. The PI3K/AKT cascade plays an important role in the resistance of ovarian cancer cells to cisplatin in vitro. This pathway is therefore an attractive target for the development of novel anticancer agents.
